Text mining of the figure suggests these Homo sapiens genes: CD47, BNIP3, MIOS
Text mining of the figure suggests these Mus musculus genes: Ps, Cd47, Bnip3, Mios

Caption: Mechanisms of CD47-induced caspase-independent cell death.CD47 induces a caspase-independent cell death, characterized by intact or slightly modified nuclei, reduced cell viability (). The process of cell apoptosis includes PS (phosphatidylserine) exposure, disruption of mitochondrial function, and cytoskeleton rearrangement (1): K+ is a critical component of volume regulatory response, and leakage of K+ is a simple way to accommodate a rapid decrease in cell volume; CD47-induced cell death was dependent on K+ efflux (); (2) Mechanisms involved in PS exposure remain poorly understood. Veronique M et al. proposed that CD47 ligation initially induce triggering of actin polymerization, perhaps via Cdc42/WASP pathway. This event then leads to mitochondrial changes including matrix swelling and ΔΨm (mitochondrial transmembrane potential) loss, followed by PS exposure or bypass of mitochondria and direct induction of PS externalization (); (3) In addition, Bcl-2 homology 3 (BH3)-only protein 19 kDa interacting protein-3 (BNIP3) is indispensable for the pro-apoptotic effect of CD47 (). A simple model-based on the translocation of BNIP3 from the inner surface of the cell membrane to the mitochondria is proposed since BNIP3 can only exert its pro-apoptotic effect at the mitochondria membrane ().
Paper: CD47 as a promising therapeutic target in oncology. Hai Zhao, et al. Front Immunol. 2022;13:757480. PMC9446754, F5
Pathway figure: CD47 as a promising therapeutic target in oncology
